Bone marrow-derived mesenchymal stem cells ameliorate severe acute pancreatitis by inhibiting oxidative stress in rats
Bone marrow-derived mesenchymal stem cells ameliorate severe acute pancreatitis by inhibiting oxidative stress in rats. Dongbo Zhao, et al. Mol Cell Biochem. 2022;477(12):2761-2771. PMC9678992, F5

Possible mechanism of BMSCs therapy for SAP. Oxidative stress is boosted in pancreas as consequence of various injuries. The expression of Nrf2 will decreased in PACs, leading to antioxidant capacity decline in SAP. In addition, BMSCs may upregulate Nrf2 expression and induce Nrf2 nuclear translocation via the PI3K/AKT signaling pathway, which enhance antioxidant and anti-inflammatory effects in SAP

Text mining of the figure suggests these Mus musculus genes: Maf, 106821731, Keap1
